# TRPC4AP (transient receptor potential cation channel subfamily C member 4 associated protein)

Organism: Homo sapiens
Source: UbiBrowser, known E3 ligase substrates

E3 family: RING

Substrates (2):
- MYC (MYC proto-oncogene, bHLH transcription factor): The DCX(TRUSS) complex specifically mediates the polyubiquitination and subsequent degradation of MYC
- NFKB1 (nuclear factor kappa B subunit 1): TRUSS facilitated the ubiquitination of NF-kappaB1/p105 and promoted its proteolytic processing to generate excess of p50.; PMID 32889079
